Generation of second messenger molecules

Organism: Homo sapiens
Source: Reactome R-HSA-202433

In addition to serving as a scaffold via auto-phosphorylation, ZAP70 also phosphorylates a restricted set of substrates following TCR stimulation - including LAT (step 13) and LCP2. These substrates have been recognized to play pivotal role in TCR signaling by releasing second messengers. When phosphorylated, LAT and SLP-76 act as adaptor proteins which serve as nucleation points for the construction of a higher order signalosome: PLC-gamma1 (step 14) and GRAP2 (step 15) bind to the LAT on the phosphorylated tyrosine residues. LCP2 is then moved to the signalosome by interacting with the SH3 domains of GRAP2 using their proline rich sequences (step 16). Once LCP2 binds to GRAP2, three LCP2 acidic domain N-term tyrosine residues are phosphorylated by ZAP70 (step 17). These phospho-tyrosine residues act as binding sites to the SH2 domains of ITK (steps 18) and PLC-gamma1 (step 19). PLC-gamma1 is activated by dual phosphorylation on the tyrosine residues at positions 771, 783 and 1254 by ITK (step 20) and ZAP70 (step 21). Phosphorylated PLC-gamma1 subsequently detaches from LAT and LCP2 and translocates to the plasma membrane by binding to phosphatidylinositol-4,5-bisphosphate (PIP2) via its PH domain (step 22). PLC-gamma1 goes on to hydrolyse PIP2 to second messengers DAG and IP3 (step 23). These second messengers are involved in PKC and NF-kB activation and calcium mobilization.
Evidence (PubMed): 15084594

Part of: TCR signaling

Steps, following the curated links (steps without a link are placed after those that make their inputs):

Step 1. Phosphorylation of TBSMs in LAT
Equation: LAT [plasma membrane] + 5 ATP [cytosol] => 5 ADP [cytosol] + p-5Y-LAT [plasma membrane]
Enzyme or catalyst: Activated ZAP-70 [plasma membrane], protein tyrosine kinase activity (EC 2.7.10.2)
The adaptor molecule LAT (Linker for the Activation of T cells) is a membrane protein that links the TCR signal to the cell activation. It has a total 10 (Y36, Y45, Y64, Y110, Y156, Y161, Y200, Y220, and Y255) conserved TBSMs (tyrosine based signaling motifs) in its cytoplasmic region. These tyrosine residues are phosphorylated by the activated ZAP-70 upon TCR/CD3 complex engagement. Phosphorylation of LAT creates binding sites for the Src homology 2 (SH2) domains of other proteins, including PLC-gamma1, Grb2 and Gads, and indirectly binds SOS, Vav, SLP-76, and Itk. The residues Y200, Y220 and Y255 are responsible for Grb2 binding, Y200 and Y220 but not Y255, are necessary for Gads binding and Y161 for the PLC-gamma1 binding (numbering based on Uniprot isoform 1).
Where:
  p-5Y-LAT: with O4'-phospho-L-tyrosine at 161, O4'-phospho-L-tyrosine at 200, O4'-phospho-L-tyrosine at 220, O4'-phospho-L-tyrosine at 255, O4'-phospho-L-tyrosine at 156
  Activated ZAP-70 = complex of Antigen-bearing MHC Class II: TCR with phosphorylated ITAMs:CD4, p-Y315,Y493-ZAP70
  Antigen-bearing MHC Class II: TCR with phosphorylated ITAMs:CD4 = complex of CD4, p-Y394-LCK, MHC Class II bearing antigen peptide, T-cell receptor complex with phosphorylated ITAMs
  p-Y394-LCK: with O4'-phospho-L-tyrosine at 394
  MHC Class II bearing antigen peptide = complex of MHC class II alpha/beta dimer, MHC class II epitopes
  MHC class II alpha/beta dimer = complex of HLA II beta chain, HLA II alpha chain
  HLA II beta chain = any of HLA-DPB1, HLA-DQB (HLA-DQB1), HLA-DQB2, HLA-DRB4, HLA-DRB5, HLA class II histocompatibility antigen, DRB1-15 beta chain (HLA-DRB1), HLA-DRB3
  HLA II alpha chain = any of HLA-DPA1, HLA-DQA2, HLA-DQA1, HLA-DRA
  T-cell receptor complex with phosphorylated ITAMs = complex of T-cell receptor, p-6Y-CD247 dimer, CD3 epsilon: CD3 gamma with phosphorylated ITAM, CD3 epsilon: CD3 delta with phosphorylated ITAMs
  T-cell receptor = complex of TCR chain beta, TCR chain alpha
  TCR chain beta = any of TRBC1, TCRB (TRBV7-9), TRBV12-3
  TCR chain alpha = any of TRAC, TCRA (TRAV29DV5), T-cell receptor alpha chain V region PY14 precursor (TRAV8-4), TRAV19
  p-6Y-CD247 dimer = complex of 2 p-6Y-CD247
  p-6Y-CD247: with O4'-phospho-L-tyrosine at 72, O4'-phospho-L-tyrosine at 83, O4'-phospho-L-tyrosine at 111, O4'-phospho-L-tyrosine at 123, O4'-phospho-L-tyrosine at 142, O4'-phospho-L-tyrosine at 153
  CD3 epsilon: CD3 gamma with phosphorylated ITAM = complex of p-Y188,Y199-CD3E, p-Y160,Y171-CD3G
  p-Y188,Y199-CD3E: with O4'-phospho-L-tyrosine at 188, O4'-phospho-L-tyrosine at 199
  p-Y160,Y171-CD3G: with O4'-phospho-L-tyrosine at 160, O4'-phospho-L-tyrosine at 171
  CD3 epsilon: CD3 delta with phosphorylated ITAMs = complex of p-Y188,Y199-CD3E, p-Y149,Y160-CD3D
  p-Y149,Y160-CD3D: with O4'-phospho-L-tyrosine at 149, O4'-phospho-L-tyrosine at 160
  p-Y315,Y493-ZAP70: with O4'-phospho-L-tyrosine at 493, O4'-phospho-L-tyrosine at 315
Evidence (PubMed): 11752630, 10811803, 14510693
Follows, from another pathway: Activation of ZAP-70 (in Translocation of ZAP-70 to Immunological synapse)
Next: step 9, step 2

Step 2. Recruitment of Gads to LAT
Equation: GRAP2 [cytosol] + p-5Y-LAT [plasma membrane] => GADS:p-5Y-LAT [plasma membrane]
Gads is a member of the Grb2 family containing SH2 and SH3 domains with the arrangement SH3-SH2-SH3. Gads binds to the tyrosine phosphorylated residues Y171 and Y191 of LAT through its SH2 domain. It plays a critical role in signaling from the T cell receptor by promoting the formation of a complex between SLP-76 and LAT.
Where:
  GADS:p-5Y-LAT = complex of GRAP2, p-5Y-LAT
Evidence (PubMed): 11607830
Next: step 3

Step 3. Recruitment of SLP-76 to Gads
Equation: LCP2 [cytosol] + GADS:p-5Y-LAT [plasma membrane] => SLP-76 bound to Gads:LAT [plasma membrane]
SLP-76 is an adaptor protein that links proximal and distal T cell receptor signaling events through its function as a molecular scaffold in the assembly of multi molecular signaling complexes. SLP-76 consists of three domains that mediate interactions with many different signaling proteins: an N-terminal acidic domain containing three tyrosine phosphorylation sites, a large central proline-rich region, and a C-terminal SH2 domain. The function of SLP-76 is dependent on its association with Gads. SLP-76 constitutively binds through its 'RxxK' motif in the proline rich region to the SH3 domain of Gads upon TCR activation.
Where:
  SLP-76 bound to Gads:LAT = complex of LCP2, GADS:p-5Y-LAT
Evidence (PubMed): 11607830
Next: step 4

Step 4. Phosphorylation of SLP-76
Equation: SLP-76 bound to Gads:LAT [plasma membrane] + 3 ATP [cytosol] => 3 ADP [cytosol] + p-Y113,128,145-SLP-76:GADS:LAT [plasma membrane]
Enzyme or catalyst: Activated ZAP-70 [plasma membrane], protein tyrosine kinase activity (active unit: p-Y315,Y493-ZAP70) (EC 2.7.10.2)
Once SLP-76 is recruited to Gads its rapidly phosphorylated on the tyrosine residues in the N-terminal acidic domain. This domain contains three tyrosine phosphorylation sites, Y113, Y128 and Y145. These tyrosine residues are phosphorylated by tyrosine kinase ZAP-70 and these phosphorylated tyrosine residues provide the binding site for the SH2 domains of the incoming signaling proteins like Vav, Itk and PLC-gamma1.
Where:
  p-Y113,128,145-SLP-76:GADS:LAT = complex of p-Y113,128,145-LCP2, GADS:p-5Y-LAT
  p-Y113,128,145-LCP2: with O4'-phospho-L-tyrosine at 113, O4'-phospho-L-tyrosine at 128, O4'-phospho-L-tyrosine at 145
Evidence (PubMed): 17652306
Next: step 5, step 6, step 7

Step 5. Recruitment of PLC-gamma1 to SLP-76
Equation: PLCG1 [cytosol] + p-Y113,128,145-SLP-76:GADS:LAT [plasma membrane] => PLCG1:p-3Y-SLP-76:Gads:LAT [plasma membrane]
PLC-gamma1 plays an important role in transducing the external signal in to second messengers by hydrolysing PIP2. PLC-gamma1 contains an N-term PH domain, a catalytic domain 'X' followed by two SH2 domains and an SH3 domain, a C-term catalytic domain 'Y' and a C2 domain (Ca++ binding). PLC-gamma1 interacts with both SLP-76 aswell as LAT. It interacts with its SH3 domain to the proline rich sequence of SLP-76. This interaction aids in localizing PLC-gamma1 to the membrane. This recruitment of PLC-gamma1 to LAT and SLP-76 is essential for its TCR induced tyrosine phosphorylation and activation.
Where:
  PLCG1:p-3Y-SLP-76:Gads:LAT = complex of PLCG1, p-Y113,128,145-SLP-76:GADS:LAT
Evidence (PubMed): 11390650, 11048639
Next: step 10

Step 6. Recruitment of ITK to SLP-76
Equation: ITK [cytosol] + p-Y113,128,145-SLP-76:GADS:LAT [plasma membrane] => ITK:p-Y113,128,145-SLP-76:GADS:LAT [plasma membrane]
ITK is a member of the Tec protein tyrosine kinase family which forms a complex with SLP-76 after TCR activation. ITK has N-terminal pleckstrin homology (PH) domain, a Tec homology (TH) domain, a proline rich domain, a SH3 domain, an SH2 domain and a C-term kinase domain. The SH2 domain of ITK may interact with Y145 within the N-ter acidic domain of SLP-76 and the SH3 domain of the ITK binds the proline rich region of SLP-76. ITK plays an important role in phosphorylating and activating PLC-gamma-1, leading to the development of second-messenger molecules.
Where:
  ITK:p-Y113,128,145-SLP-76:GADS:LAT = complex of ITK, p-Y113,128,145-SLP-76:GADS:LAT
Evidence (PubMed): 17652306
Next: step 10

Step 7. p-SLP-76 binds ADAP
Equation: p-Y113,128,145-LCP2 + FYB (FYB1) => p-SLP-76:ADAP
Compartment: cytosol
SLP-76 inducibly-associates with ADAP (also known as FYN-binding protein or SLAP-130) a hematopoietic-specific adapter protein. ADAP has been implicated in T cell migration and rearrangement of the actin cytoskeleton. In platelets, adhesion to fibrinogen stimulates the association of SLP-76 with ADAP and VASP (Obergfell et al. 2001). ADAP knockout mice exhibit mild thrombocytopenia (Kasirer-Friede et al. 2007).
Where:
  p-SLP-76:ADAP = complex of p-Y113,128,145-LCP2, FYB (FYB1)
Evidence (PubMed): 17003372, 11113155, 10747096, 9115214, 10671560, 11567141

Step 8. p-SLP-76:ADAP binds Ena/VASP
Equation: p-SLP-76:ADAP + Ena/VASP proteins => p-SLP-76:ADAP:Ena/VASP
Compartment: cytosol
ADAP (FYB) is an adaptor protein containing multiple binding motifs including an enabled protein vasodilator-stimulated phosphoprotein homology domain 1 (EVH1)-binding domain. This domain binds Ena-VASP family proteins that regulate actin dynamics. The Ena-VASP family member EVL is found in regions of dynamic actin polymerization, such as F-actin rich patches and the distal tips of microspikes.
Where:
  Ena/VASP proteins = any of ENAH, VASP, EVL
  p-SLP-76:ADAP:Ena/VASP = complex of p-SLP-76:ADAP, Ena/VASP proteins
Evidence (PubMed): 11943877, 10747096

Step 9. Recruitment of PLC-gamma1 to LAT
Equation: PLCG1 [cytosol] + p-5Y-LAT [plasma membrane] => PLCG1:p-5Y-LAT [plasma membrane]
PLC-gamma1 interacts with its SH2 domain to the pY132 residue of LAT.
Where:
  PLCG1:p-5Y-LAT = complex of PLCG1, p-5Y-LAT
Evidence (PubMed): 11048639
Next: step 10

Step 10. Phosphorylation of PLC-gamma1
Equation: PLC-gamma1 bound to LAT or SLP-76 [plasma membrane] + 3 ATP [cytosol] => 3 ADP [cytosol] + Phosphorylated PLC-gamma1 bound to LAT or SLP-76 [plasma membrane]
Enzyme or catalyst: ZAP-70 and ITK tyrosine kinases [plasma membrane], protein tyrosine kinase activity (EC 2.7.10.2)
Inhibited by: CD101 [plasma membrane]
Three tyrosine residues at positions 771, 783 and 1254 in PLC-gamma1 have been identified as the sites of receptor tyrosine kinase phosphorylation. Of these Y783 and Y1254 are required for activation of PLC-gamma1. The phosphorylation of the tyrosine residues and the activation of PLC-gamma1 is mediated by both Syk tyrosine kinase ZAP-70 and Tec kinase ITK.
Immunoglobulin superfamily member 2 (IgSF2 or cell surface glycoprotein V7)ligation interferes with T cell activation and IL-2 secretion through a Ca2+ and tyrosine kinase-dependent pathway that inhibits PLC-gamma1 phosphorylation and prevents NF-AT translocation to the nucleus (Soares et al. 1998, 1997).
Where:
  PLC-gamma1 bound to LAT or SLP-76 = any of PLCG1:p-3Y-SLP-76:Gads:LAT, PLCG1:p-5Y-LAT
  Phosphorylated PLC-gamma1 bound to LAT or SLP-76 = any of phosphorylated PLC-gamma1 bound to LAT, phosphorylated PLC-gamma1 bound to SLP-76
  phosphorylated PLC-gamma1 bound to LAT = complex of p-Y771,Y783,Y1254-PLCG1, p-5Y-LAT
  p-Y771,Y783,Y1254-PLCG1: with O4'-phospho-L-tyrosine at 771, O4'-phospho-L-tyrosine at 783, O4'-phospho-L-tyrosine at 1253
  phosphorylated PLC-gamma1 bound to SLP-76 = complex of p-Y771,Y783,Y1254-PLCG1, p-Y113,128,145-SLP-76:GADS:LAT
  ZAP-70 and ITK tyrosine kinases = any of Activated ZAP-70, ITK:p-Y113,128,145-SLP-76:GADS:LAT
Evidence (PubMed): 9647226, 11048639, 9233604
Next: step 12, step 11, step 13

Step 11. Disassociation of PLC-gamma1 from LAT
Equation: phosphorylated PLC-gamma1 bound to LAT [plasma membrane] => p-Y771,Y783,Y1254-PLCG1 [cytosol] + p-5Y-LAT [plasma membrane]
The activated PLC-gamma1 detaches from its substrate LAT and translocates to the membrane.
Evidence (PubMed): 11048639
Next: step 13

Step 12. Disassociation of PLC-gamma1 from SLP-76
Equation: phosphorylated PLC-gamma1 bound to SLP-76 [plasma membrane] => p-Y771,Y783,Y1254-PLCG1 [cytosol] + p-Y113,128,145-SLP-76:GADS:LAT [plasma membrane]
The activated PLC-gamma1 detaches from its substrate SLP-76 and translocates to the membrane.
Evidence (PubMed): 11048639
Next: step 13

Step 13. Translocation of PLC-gamma1 to PIP2
Equation: p-Y771,Y783,Y1254-PLCG1 [cytosol] + PIP2 [plasma membrane] => Activated PLC gamma1 bound to PIP2 [plasma membrane]
Activated PLA-gamma1 translocates to the plasmamembrane and interacts with the inositol ring of the membrane bound phosphatidylinositol 4,5-bisphosphate (PIP2) with its PH domain.
Where:
  PIP2 = 1-phosphatidyl-1D-myo-inositol 4,5-bisphosphate(5-)
  Activated PLC gamma1 bound to PIP2 = complex of PIP2, p-PLCG1
  p-PLCG1: with O4'-phospho-L-tyrosine at 472, O4'-phospho-L-tyrosine at 771, O4'-phospho-L-tyrosine at 783, O4'-phospho-L-tyrosine at 1253
Evidence (PubMed): 11048639
Next: step 14

Step 14. PLC-gamma1 hydrolyses PIP2
Equation: PIP2 [plasma membrane] + H2O [cytosol] => DAGs [plasma membrane] + IP3 [cytosol]
Enzyme or catalyst: p-PLCG [plasma membrane], phosphatidylinositol-4,5-bisphosphate phospholipase C activity (active unit: p-PLCG1) (EC 3.1.4.11)
On recruitment to plasma membrane PLC-gamma1 then hydrolyses PIP2 producing two second messengers, diacylglycerol (DAG) and inositol 1,4,5-trisphosphate (IP3). IP3 induces a transient increase in intracellular free Ca++, while DAG is a direct activator of protein kinase C (PKC theta). These process have been implicated in many cellular physiological functions like cell proliferation, cell growth and differentiation.
Where:
  DAGs = diglyceride
  IP3 = 1D-myo-inositol 1,4,5-trisphosphate(6-)
  p-PLCG = any of p-Y753,Y759,Y1217-PLCG2, p-PLCG1
  p-Y753,Y759,Y1217-PLCG2: with O4'-phospho-L-tyrosine at 753, O4'-phospho-L-tyrosine at 759, O4'-phospho-L-tyrosine at 1217
Evidence (PubMed): 11048639
Follows, from another pathway: Release of PLCG from FCGR3A (in FCGR3A-mediated IL10 synthesis)
Leads on, in another pathway, to: IP3 binds to the IP3 receptor, opening the endoplasmic reticulum Ca2+ channel (in FCGR3A-mediated IL10 synthesis); Recruitment of PI3K to plasma membrane (in Downstream TCR signaling)

Step 15. p-SLP-76 binds NCK
Equation: p-Y113,128,145-LCP2 + NCK1 => p-SLP-76:NCK1
Compartment: cytosol
SLP-76 interacts with the adaptor protein NCK1. This interaction involved the SH2 domain of NCK1, leaving 3 three SH3 domains free to interact with other proteins, notably PAK1, N-WASP and Sos.
Where:
  p-SLP-76:NCK1 = complex of p-Y113,128,145-LCP2, NCK1
Evidence (PubMed): 9846482
Follows, from another pathway: Syk activation leads to SLP-76 activation (in GPVI-mediated activation cascade)

Step 16. NCK binds PAK
Equation: PAK1,2,3 + p-SLP-76:NCK1 => p-SLP-76:NCK:PAK
Compartment: cytosol
NCK binds to PAK through its second SH3 domain. PAK interacts with NCK via the amino terminal SH3 binding domain. This interaction leads to the phosphorylation of NCK at multiple sites.
Where:
  PAK1,2,3 = any of PAK1, PAK2, PAK3
  p-SLP-76:NCK:PAK = complex of PAK1,2,3, p-SLP-76:NCK1
Evidence (PubMed): 8824201, 8798379

Step 17. NCK recruits WASP
Equation: WAS + p-SLP-76:NCK1 => p-SLP-76:NCK1:WASP
Compartment: cytosol
The second SH3 domain of NCK interacts with the carboxy-terminal SH3 domain of WASP. WASP family proteins bind the Arp2/3 complex, stimulating its ability to nucleate actin filaments and induce filament branching.
Where:
  p-SLP-76:NCK1:WASP = complex of WAS, p-SLP-76:NCK1
Evidence (PubMed): 10679362, 7565724
Leads on, in another pathway, to: WASPs or WAVEs activate the ARP2/3 complex (in FCGR3A-mediated phagocytosis)

Genes (41): CD101, CD247, CD3D, CD3E, CD3G, CD4, ENAH, EVL, FYB1, GRAP2, HLA-DPA1, HLA-DPB1, HLA-DQA1, HLA-DQA2, HLA-DQB1, HLA-DQB2, HLA-DRA, HLA-DRB1, HLA-DRB3, HLA-DRB4, HLA-DRB5, ITK, LAT, LCK, LCP2, NCK1, PAK1, PAK2, PAK3, PLCG1, PLCG2, TRAC, TRAV19, TRAV29DV5, TRAV8-4, TRBC1, TRBV12-3, TRBV7-9, VASP, WAS, ZAP70